D-lactate dehydrogenase (cytochrome c-553)
EC 1.1.2.5
Class: Oxidoreductases > Acting on the CH-OH group of donors > With a cytochrome as acceptor
Systematic name: (R)-lactate:cytochrome-c-553 2-oxidoreductase

[Reaction]
- (R)-lactate + 2 ferricytochrome c-553 = pyruvate + 2 ferrocytochrome c-553 + 2 H+

[Reactions in KEGG]
- (R)-Lactate + 2 Ferricytochrome c-553 <=> Pyruvate + 2 Ferrocytochrome c-553 + 2 H+ (R00198)

[Substrates]
- (R)-lactate; ferricytochrome c-553

[Products]
- pyruvate; ferrocytochrome c-553; H+

[Pathways]
- Pyruvate metabolism (map00620)
- Metabolic pathways (map01100)

[Comment]
- The enzyme from the sulfate-reducing bacterium Desulfovibrio vulgaris can also act on (R)-2-hydroxybutanoate.

[History]
- EC 1.1.2.5 created 1989

[References]
- Ogata M et al. D-lactate dehydrogenase of Desulfovibrio vulgaris. J Biochem 89:1423-31 (1981) PMID:7275946
